NPHP1 (nephronophthisis 1 (juvenile))
Signalling relations curated in SPIKE. Organism: Homo sapiens.

- Interacts with: ADAM15 [PMID 16374509]; FLNA (IP) [PMID 16713569]; FLNB (IP) [PMID 16713569]; TNS1 (IP) [PMID 16713569]; TUBB2A (IP) [PMID 16713569]; INVS (IP) [PMID 16713569]; NPHP3 (IP) [PMID 16713569]; PTK2B (IP) [PMID 16713569]; NPHP4 (IP) [PMID 16713569]; FLNC (IP) [PMID 16713569]; BCAR1 (IP) [PMID 16713569]; UBQLN4 (IP) [PMID 16713569]